III3Fuc-nLc6Cer (cpd21562) in ModelSEED biochemistry

formula C65H112N3O37R, charge 0; SMILES *C(=O)N[C@@H](CO[C@@H]1O[C@H](CO)[C@@H](O[C@@H]2O[C@H](CO)[C@H](O)[C@H](O[C@@H]3O[C@H](CO)[C@@H](O[C@@H]4O[C@H](CO)[C@H](O)[C@H](O[C@@H]5O[C@H](CO)[C@@H](O[C@@H]6O[C@H](CO)[C@H](O)[C@H](O)[C@H]6O)[C@H](O)[C@H]5NC(C)=O)[C@H]4O)[C@H](O[C@@H]4O[C@@H](C)[C@@H](O)[C@@H](O)[C@@H]4O)[C@H]3NC(C)=O)[C@H]2O)[C@H](O)[C@H]1O)[C@H](O)/C=C/CCCCCCCCCCCCC

Synonyms: a neolactoside III(3)-alpha-Fuc-nLc6Cer(d18:1(4E)); beta-D-Galp-(1->4)-beta-D-GlcpNAc-(1->3)-beta-D-Galp-(1->4)-[alpha-L-Fucp-(1->3)]-beta-D-GlcpNAc-(1->3)-beta-D-Galp-(1->4)-beta-D-Glcp-(1<->1')-Cer; beta-D-galactosyl-(1->4)-N-acetyl-beta-D-glucosaminyl-(1->3)-beta-D-galactosyl-(1->4)-[alpha-L-fucosyl-(1->3)]-N-acetyl-beta-D-glucosaminyl-(1->3)-beta-D-galactosyl-(1->4)-beta-D-glucosyl-(1<->1')-N-acylsphingosine

KEGG G00076; ChEBI 90307

Formed in:
- GDP-L-fucose + nLc6Cer <=> GDP + III3Fuc-nLc6Cer (rxn39661)
- GDP-beta-L-fucose + Neolactohexaosylceramides <=> GDP + H+ + III3Fuc-nLc6Cer (rxn52601)